Organism: Homo sapiens

Regulation collected from pathway and interaction resources:
- PRKACA (cAMP-dependent protein kinase catalytic subunit alpha) acts on [this gene product] [PhosphoSite, iPTMnet; PMID 17565987, 23275441]
- HERC1 (Probable E3 ubiquitin-protein ligase HERC1) inhibits [this gene product] [SIGNOR; PMID 34446601]
- Signalling regulators without a cited paper, each inhibits [this gene product]: SNCA [Wang]
- CIITA (MHC class II transactivator) induces transcription of [this gene product] [TRRUST; PMID 22771340]
- CREBBP (Histone lysine acetyltransferase CREBBP) induces transcription of [this gene product] [TRRUST; PMID 22771340]
- Small molecules without a cited paper, each acts on [this gene product]: 11556711, 25183872, 387447 [CancerDrugsDB]
- Phosphorylation at Ser120 by PRKACA [PhosphoSite]
- Binding partners, no direction known: ADRM1 [HINT, Wang; PMID 18922472, 33961781]; ERCC3 [HPRD, SPIKE; PMID 9173976, 16713569]; ESR1 [HINT, HPRD; PMID 14702340, 8598193]; ESRRG [HuRI, IntAct; PMID 32296183, 38225382]; KRT15 [HPRD, SPIKE; PMID 16189514, 16713569]; NLRC4 [Lit-BM-17, SPIKE; PMID 20085538, 27974463, 17418785]; NR1I3 [HINT, Lit-BM-17; PMID 8603043, 15604093]; PAAF1 [HINT, IntAct, SPIKE, Wang; PMID 17353931, 19490896, 28292943, 33961781, 35271311, 17145710]; PDC [BioGRID, HINT, Lit-BM-17; PMID 10753654, 15604093]; PDCL [HuRI, IntAct; PMID 21516116, 25416956, 29892012, 32296183, 32814053]; PLEKHO1 [IntAct, Lit-BM-17; PMID 23032291]; PSMA1 [Macrophage, Wang; PMID 15653075, 9620878, 9741626]; PSMA2 [HINT, Macrophage, Wang; PMID 27342858, 27791164, 28292943, 29636472, 30479383, 32783951, 35271311, 35477760, 35858375, 15653075, 9620878, 9741626]; PSMA3 [Macrophage, Wang; PMID 15653075, 9620878, 9741626]; PSMA4 [HINT, Macrophage, Wang; PMID 27791164, 28292943, 29636472, 30479383, 32783951, 35271311, 35477760, 35858375, 15653075, 9620878, 9741626]; PSMA5 [Macrophage, Wang; PMID 15653075, 9620878, 9741626]; PSMA6 [HINT, Macrophage, Wang; PMID 27342858, 27791164, 35271311, 35477760, 15653075, 9620878, 9741626]; PSMA7 [Macrophage, Wang; PMID 15653075, 9620878, 9741626]; PSMB1 [Macrophage, Wang; PMID 9620878, 9741626]; PSMB10 [Macrophage, Wang; PMID 15653075]; PSMB2 [HINT, Macrophage, Wang; PMID 35271311, 35858375, 9620878, 9741626]; PSMB3 [HINT, Macrophage, Wang; PMID 33961781, 35271311, 15653075, 9620878, 9741626]; PSMB4 [Macrophage, Wang; PMID 15653075, 9620878, 9741626]; PSMB5 [Macrophage, Wang; PMID 9620878, 9741626]; PSMB6 [Macrophage, Wang; PMID 15653075, 9620878, 9741626]; PSMB7 [Macrophage, Wang; PMID 15653075, 9620878, 9741626]; PSMB8 [Macrophage, Wang; PMID 15653075, 9620878, 9741626]; PSMB9 [HINT, Macrophage, Wang; PMID 30833792, 33961781, 15653075]; PSMC1 [HINT, Macrophage, Wang; PMID 11361004, 19490896, 26496610, 27342858, 27428775, 27791164, 28292943, 28541292, 28689658, 29636472, 30479383, 32783951, 33961781, 35271311, 35477760, 35858375, 9476896]; PSMC2 [HINT, IntAct, Macrophage, SPIKE, Wang; PMID 16763564, 19490896, 22901813, 27342858, 28292943, 30479383, 32783951, 33961781, 35271311, 35477760, 9476896]
- Binding partners, no direction known: PSMC3 [BioGRID, HINT, HPRD, Lit-BM-17, Macrophage, SPIKE, Wang; PMID 20431057, 11463857, 19490896, 28292943, 29636472, 30479383, 33961781, 35271311, 35477760, 35858375, 20810900, 22275368, 26186194, 9476896, 16713569]; PSMC4 [HINT, HPRD, HuRI, IntAct, Lit-BM-17, Macrophage, SPIKE, Wang; PMID 17353931, 19490896, 27342858, 27428775, 27791164, 28292943, 28541292, 28689658, 29636472, 30479383, 32783951, 33961781, 35271311, 35477760, 35858375, 16189514, 29892012, 32296183, 15604093, 22275368, 9476896, 16713569]; PSMC6 [HINT, HuRI, IntAct, Macrophage, SPIKE, Wang; PMID 11361004, 16763564, 19490896, 27342858, 28292943, 33961781, 35271311, 35477760, 32296183, 9476896, 16713569]; PSMD1 [HINT, Macrophage, Wang; PMID 11361004, 18922472, 19490896, 27428775, 27791164, 28292943, 28541292, 29636472, 30479383, 32783951, 33961781, 35271311, 35477760, 35858375, 9476896]; PSMD10 [HINT, IntAct, SPIKE, Wang; PMID 17353931, 19490896, 28292943, 28689658, 33961781, 35271311, 17145710]; PSMD11 [HINT, Macrophage, Wang; PMID 19490896, 27428775, 27791164, 28292943, 28541292, 29636472, 30479383, 32783951, 33961781, 35271311, 35477760, 35858375, 9476896]; PSMD12 [HINT, Wang; PMID 28292943, 33961781, 35271311]; PSMD13 [HINT, IntAct, Macrophage, SPIKE, Wang; PMID 17353931, 33961781, 35271311, 9476896]; PSMD14 [HINT, Wang; PMID 26496610, 27791164, 28292943, 28541292, 29636472, 30479383, 32783951, 33961781, 35477760, 35858375]; PSMD2 [HINT, IntAct, Macrophage, Wang; PMID 16763564, 19490896, 27791164, 28292943, 28689658, 30479383, 32783951, 33961781, 35271311, 35477760, 9476896]; PSMD3 [HINT, Macrophage, Wang; PMID 19490896, 27428775, 27791164, 28292943, 29636472, 30479383, 32783951, 33961781, 35271311, 35477760, 35858375, 9476896]; PSMD4 [HINT, IntAct, Macrophage, SPIKE, Wang; PMID 16990800, 33961781, 35271311, 9476896]; PSMD5 [HINT, Macrophage, Wang; PMID 19490896, 33961781, 9476896]; PSMD6 [HINT, IntAct, Macrophage, SPIKE, Wang; PMID 17353931, 27428775, 27791164, 28292943, 28541292, 29636472, 30479383, 32783951, 33961781, 35271311, 35477760, 35858375, 9476896, 17145710]; PSMD7 [HINT, Macrophage, Wang; PMID 19490896, 19615732, 27428775, 27791164, 28292943, 29636472, 33961781, 35271311, 35477760, 9476896]; PSMD8 [HINT, Macrophage, Wang; PMID 27428775, 27791164, 29636472, 30479383, 32783951, 33961781, 35477760, 9476896]; PSMD9 [HINT, Wang; PMID 33961781, 35271311]; RARA [HINT, Lit-BM-17; PMID 12503607, 8598193, 8603043, 19144644]; RORA [HPRD, InnateDB, Lit-BM-17, SPIKE; PMID 16189514, 16713569, 15604093]; RXRA [HINT, HPRD; PMID 8598193, 8603043, 7870181]; SEM1 [HINT, Wang; PMID 30479383, 35271311]; SEM1 [HINT, Wang; PMID 30479383, 35271311]; SKA1 [HINT, HuRI, IntAct; PMID 26496610, 33961781, 32296183]; SP1 [HINT, HPRD, SPIKE; PMID 10816420, 18572193, 16713569]; TFIP11 [HuRI, SPIKE; PMID 16713569]; THAP11 [DIP, HINT, IntAct; PMID 18330356, 33961781]; THRB [BioGRID, HINT, HPRD, Lit-BM-17, SPIKE; PMID 7870181, 9368056, 15604093, 16713569]; TNNT1 [HPRD, SPIKE; PMID 16189514, 16713569]; TRAF6 [HINT, IntAct, SPIKE; PMID 14743216, 17353931, 33961781, 17145710]; UCHL5 [HINT, Wang; PMID 18922472, 19490896, 19615732, 33961781, 35271311]
- Binding partners, no direction known: VDR [BioGRID, HINT, HPRD, Lit-BM-17; PMID 9831079, 14702340, 15604093]

Intercellular roles and location: intracellular

Target: PSMC5
Identifier: P62195
Protein name: 26S proteasome regulatory subunit 8